Studies of biomimetic NPs, immune cell therapy and protein-based NPs targeting TGFB for cancer treatment
Recent advances in nanoparticles targeting TGF-β signaling for cancer treatment. Ziying Li, et al. Theranostics. 2026;16(7). PMC12846732, F8

Studies of biomimetic NPs, immune cell therapy and protein-based NPs targeting TGF-β for cancer treatment. (A) Schematic illustration of the biomimetic magnetosome for ferroptosis/immunomodulation-mediated tumor treatment. Adapted with permission from 176. Copyright 2019, American Chemical Society. (B) Schematic illustration of proposed signaling pathway triggered by SSB NMs for NK cell-based cancer immunotherapy. Adapted with permission from 182. Copyright 2020, American Chemical Society. (C) Schematic illustration of the IR-TAM@Alb nanosystem for enhancing radioimmunotherapy to prevent fibrosis development induced by dual TGF-β/PD-L1 blockade. Adapted with permission from 187. Copyright 2024, John Wiley and Sons

Text mining of the figure suggests these Homo sapiens genes: TAM, SMAD2, SMAD7, PAM, SSB, NMS, TGFBR1, ALB, SMAD3
